Type: synthetic organic

Targets:
1. Adipo1 receptor [ADIPOR1] (agonist, non-selective; pKd 5.7; human; PMID 25122135)
2. Adipo2 receptor [ADIPOR2] (agonist, non-selective; pKd 5.5; human; PMID 25122135)

Ligand: AdipoRon